Automatic matches of the figure's words to Homo sapiens gene names (unchecked): ILF3, DDIT3, EIF2AK3, RBM3

Caption: RBM3 acts as a PERK inhibitor in a NF90-dependent manner. RBM3 hinders the PERK-eIF2α-CHOP ER stress pathway and rescues cell apoptosis.
Paper: RNA binding motif protein 3: a potential biomarker in cancer and therapeutic target in neuroprotection. Ren-Bin Zhou, et al. Oncotarget. 2017 Mar 28;8(13):22235-22250. PMC5400660, F5
Pathway figure: RNA binding motif protein 3: a potential biomarker in cancer and therapeutic target in neuroprotection
